# HrcA regulon

Organism: Zymomonas mobilis subsp. mobilis ZM4
Source: RegPrecise 3
Regulator type: Transcription factor
Regulation mode: repressor
Size: 2 genes in 1 operons
Method: comparative genomics reconstruction; positions are relative to the first gene's start codon

Regulated operons:
- groS-groL. Site: TTGGCACTTCGCAAGGGAGAGTGCCAG at 10 (score 6.5). Genes: groS (ZMO1928): Heat shock protein 60 family co-chaperone GroES; groL (ZMO1929): Heat shock protein 60 family chaperone GroEL.

Biological process: Heat shock response
Effector: Heat shock
Regulator family: HrcA
Regulator locus tag: ZMO0015
Regulog: HrcA - Sphingomonadales
